Possible Homo sapiens genes, matched automatically to the figure's text: TREM2, CD36, MCU, NLRP3

Caption: Mitochondrial dysfunction in microglia. Amyloid-β (Aβ) interacts with different receptors present on microglia. Impaired triggering receptor expressed in myeloid cells 2 (TREM2) leads to impaired mammalian target of rapamycin (mTOR) pathway. Impaired mTOR pathway increases autophagy and decreases population of mitochondria which further decrease the production of ATP. Aβ interaction with P2X7 activates NF-κB and leads to activation of NLRP3 and release of cytochrome c (cytc) from mitochondria (mechanism not clear) and apoptosis. Aβ gets phagocytosed through different receptors such as TREM2, toll-like receptors (TLRs), receptor for advanced glycosylation end products (RAGE), and CD36, and internalized Aβ interacts with mitochondrial calcium uniporter (MCU) on mitochondria leading to cell cytotoxicity. Through unknown receptors (?), Aβ decreases mitophagy and also increases reactive oxygen species (ROS) production. All these mechanisms contribute to Alzheimer’s Disease (AD) pathogenesis through inflammation or other mechanisms which are still under investigation.
Paper: Mitochondrial Dysfunction and Alzheimer’s Disease: Role of Microglia. Ishan Agrawal, et al. Front Aging Neurosci. 2020;12:252. PMC7468434, F1
Pathway figure: Mitochondrial dysfunction in microglia
